Bone mineralization enabled by erp44 Drer
GO-CAM causal activity model. Organism: Danio rerio.

Activities:
1. activity of erp44 [PMID 42100748]
   is causally upstream of or within bone mineralization [PMID 42100748]

Gene products: erp44